UDP-D-galactose + G10770 <=> UDP + G13057
KEGG reaction R09320

Equation
UDP-D-galactose + G10770 <=> UDP + G13057

Pathways
* Various types of N-glycan biosynthesis (map00513)
* Metabolic pathways (map01100)

Enzymes
* (EC 2.4.1.-)

Orthologs
* alpha 1,6-fucoside beta 1,4-galactosyltransferase (GALT-1, K14434)

References
* Titz A et al. Molecular basis for galactosylation of core fucose residues in invertebrates: identification of caenorhabditis elegans N-glycan core alpha1,6-fucoside beta1,4-galactosyltransferase GALT-1 as a member of a novel glycosyltransferase family. J Biol Chem 284:36223-33 (2009) PMID:19858195
